A KEGG ortholog group

Diseases:
Aspergillosis (H01328)

Functional classification:
KEGG Orthology (KO) > Brite Hierarchies > Protein families: signaling and cellular processes > Pattern recognition receptors
KEGG Orthology (KO) > Brite Hierarchies > Protein families: signaling and cellular processes > Lectins
Pattern recognition receptors > Membrane-bound pattern recognition receptors > C-type lectin receptors
Lectins > C-Type lectins > NK cell receptors

The ortholog described above: C-type lectin domain family 1 member A
KEGG ortholog K10069
Symbol: CLEC1A

Genes in model organisms:
Homo sapiens (human): CLEC1A
Mus musculus (house mouse): Clec1a
Rattus norvegicus (rat): Clec1a

References:
Colonna M et al. Molecular characterization of two novel C-type lectin-like receptors, one of which is selectively expressed in human dendritic cells.
